One subsystem of iAF1260, a genome-scale metabolic model of Escherichia coli str. K-12 substr. MG1655: 134 reactions and 53 genes.

- Acetoacetyl-ACP + H+ + Nicotinamide adenine dinucleotide phosphate - reduced <-> (3R)-3-Hydroxyacyl-[acyl-carrier protein] + Nicotinamide adenine dinucleotide phosphate in the cytosol. 3-oxoacyl-[acyl-carrier-protein] reductase (n-C4:0) (EC 1.1.1.100), encoded by fabG. MetaNetX MNXR94950.
- (3R)-3-Hydroxyacyl-[acyl-carrier protein] -> But-2-enoyl-[acyl-carrier protein] + H2O in the cytosol. 3-hydroxyacyl-[acyl-carrier-protein] dehydratase (n-C4:0) (EC 4.2.1.58), encoded by fabA or fabZ. MetaNetX MNXR94885.
- But-2-enoyl-[acyl-carrier protein] + H+ + Nicotinamide adenine dinucleotide - reduced -> Butyryl-ACP (n-C4:0ACP) + Nicotinamide adenine dinucleotide in the cytosol. Enoyl-[acyl-carrier-protein] reductase (NADH) (n-C4:0) (EC 2.3.1.-), encoded by fabI. MetaNetX MNXR97863.
- Butyryl-ACP (n-C4:0ACP) + H+ + Malonyl-[acyl-carrier protein] -> 3-Oxohexanoyl-[acyl-carrier protein] + Acyl carrier protein + CO2 in the cytosol. 3-oxoacyl-[acyl-carrier-protein] synthase (n-C6:0) (EC 2.3.1.86), encoded by fabB or fabF. MetaNetX MNXR94963.
- 3-Oxohexanoyl-[acyl-carrier protein] + H+ + Nicotinamide adenine dinucleotide phosphate - reduced <-> (R)-3-Hydroxyhexanoyl-[acyl-carrier protein] + Nicotinamide adenine dinucleotide phosphate in the cytosol. 3-oxoacyl-[acyl-carrier-protein] reductase (n-C6:0) (EC 2.3.1.86, 2.3.1.-, 2.3.1.85, 1.1.1.100), encoded by fabG. KEGG R04953; MetaNetX MNXR94952.
- (R)-3-Hydroxyhexanoyl-[acyl-carrier protein] -> H2O + Trans-Hex-2-enoyl-[acyl-carrier protein] in the cytosol. 3-hydroxyacyl-[acyl-carrier-protein] dehydratase (n-C6:0) (EC 2.3.1.85, 4.2.1.58, 2.3.1.86, 4.2.1.59, 2.3.1.-), encoded by fabA or fabZ. KEGG R04954; MetaNetX MNXR94887.
- H+ + Nicotinamide adenine dinucleotide - reduced + Trans-Hex-2-enoyl-[acyl-carrier protein] -> Hexanoyl-ACP (n-C6:0ACP) + Nicotinamide adenine dinucleotide in the cytosol. Enoyl-[acyl-carrier-protein] reductase (NADH) (n-C6:0) (EC 2.3.1.-), encoded by fabI. MetaNetX MNXR97865.
- H+ + Hexanoyl-ACP (n-C6:0ACP) + Malonyl-[acyl-carrier protein] -> 3-Oxooctanoyl-[acyl-carrier protein] + Acyl carrier protein + CO2 in the cytosol. 3-oxoacyl-[acyl-carrier-protein] synthase (n-C8:0) (EC 2.3.1.86), encoded by fabB or fabF. MetaNetX MNXR94964.
- 3-Oxooctanoyl-[acyl-carrier protein] + H+ + Nicotinamide adenine dinucleotide phosphate - reduced <-> (R)-3-Hydroxyoctanoyl-[acyl-carrier protein] + Nicotinamide adenine dinucleotide phosphate in the cytosol. 3-oxoacyl-[acyl-carrier-protein] reductase (n-C8:0) (EC 2.3.1.86, 2.3.1.-, 2.3.1.85, 1.1.1.100), encoded by fabG. KEGG R04536; MetaNetX MNXR94953.
- (R)-3-Hydroxyoctanoyl-[acyl-carrier protein] -> H2O + Trans-Oct-2-enoyl-[acyl-carrier protein] in the cytosol. 3-hydroxyacyl-[acyl-carrier-protein] dehydratase (n-C8:0) (EC 2.3.1.85, 4.2.1.58, 2.3.1.86, 4.2.1.61, 4.2.1.59, 2.3.1.-), encoded by fabA or fabZ. KEGG R04537; MetaNetX MNXR94888.
- H+ + Nicotinamide adenine dinucleotide - reduced + Trans-Oct-2-enoyl-[acyl-carrier protein] -> Nicotinamide adenine dinucleotide + Octanoyl-ACP (n-C8:0ACP) in the cytosol. Enoyl-[acyl-carrier-protein] reductase (NADH) (n-C8:0) (EC 2.3.1.-), encoded by fabI. MetaNetX MNXR97867.
- H+ + Malonyl-[acyl-carrier protein] + Octanoyl-ACP (n-C8:0ACP) -> 3-Oxodecanoyl-[acyl-carrier protein] + Acyl carrier protein + CO2 in the cytosol. 3-oxoacyl-[acyl-carrier-protein] synthase (n-C10:0) (EC 2.3.1.86), encoded by fabF or fabB. MetaNetX MNXR94954.
- 3-Oxodecanoyl-[acyl-carrier protein] + H+ + Nicotinamide adenine dinucleotide phosphate - reduced <-> (R)-3-Hydroxydecanoyl-[acyl-carrier protein] + Nicotinamide adenine dinucleotide phosphate in the cytosol. 3-oxoacyl-[acyl-carrier-protein] reductase (n-C10:0) (EC 2.3.1.86, 2.3.1.-, 2.3.1.85, 1.1.1.100), encoded by fabG. KEGG R04534; MetaNetX MNXR94941.
- (R)-3-Hydroxydecanoyl-[acyl-carrier protein] -> H2O + Trans-Dec-2-enoyl-[acyl-carrier protein] in the cytosol. 3-hydroxyacyl-[acyl-carrier-protein] dehydratase (n-C10:0) (EC 2.3.1.85, 4.2.1.58, 4.2.1.60, 2.3.1.86, 4.2.1.61, 4.2.1.59, 2.3.1.-), encoded by fabA or fabZ. KEGG R04535; MetaNetX MNXR94876.
- H+ + Nicotinamide adenine dinucleotide - reduced + Trans-Dec-2-enoyl-[acyl-carrier protein] -> Decanoyl-ACP (n-C10:0ACP) + Nicotinamide adenine dinucleotide in the cytosol. Enoyl-[acyl-carrier-protein] reductase (NADH) (n-C10:0) (EC 2.3.1.-), encoded by fabI. MetaNetX MNXR97845.
- Decanoyl-ACP (n-C10:0ACP) + H+ + Malonyl-[acyl-carrier protein] -> 3-Oxododecanoyl-[acyl-carrier protein] + Acyl carrier protein + CO2 in the cytosol. 3-oxoacyl-[acyl-carrier-protein] synthase (n-C12:0) (EC 2.3.1.86), encoded by fabF or fabB. MetaNetX MNXR94955.
- 3-Oxododecanoyl-[acyl-carrier protein] + H+ + Nicotinamide adenine dinucleotide phosphate - reduced <-> (R)-3-Hydroxydodecanoyl-[acyl-carrier protein] + Nicotinamide adenine dinucleotide phosphate in the cytosol. 3-oxoacyl-[acyl-carrier-protein] reductase (n-C12:0) (EC 2.3.1.86, 2.3.1.-, 2.3.1.85, 1.1.1.100), encoded by fabG. KEGG R04964; MetaNetX MNXR94942.
- (R)-3-Hydroxydodecanoyl-[acyl-carrier protein] -> H2O + Trans-Dodec-2-enoyl-[acyl-carrier protein] in the cytosol. 3-hydroxyacyl-[acyl-carrier-protein] dehydratase (n-C12:0) (EC 2.3.1.85, 4.2.1.58, 4.2.1.60, 2.3.1.86, 4.2.1.61, 4.2.1.59, 2.3.1.-), encoded by fabZ or fabA. KEGG R04965; MetaNetX MNXR94877.
- H+ + Nicotinamide adenine dinucleotide - reduced + Trans-Dodec-2-enoyl-[acyl-carrier protein] -> Dodecanoyl-ACP (n-C12:0ACP) + Nicotinamide adenine dinucleotide in the cytosol. Enoyl-[acyl-carrier-protein] reductase (NADH) (n-C12:0) (EC 2.3.1.-), encoded by fabI. MetaNetX MNXR97847.
- Dodecanoyl-ACP (n-C12:0ACP) + H+ + Malonyl-[acyl-carrier protein] -> 3-Oxotetradecanoyl-[acyl-carrier protein] + Acyl carrier protein + CO2 in the cytosol. 3-oxoacyl-[acyl-carrier-protein] synthase (n-C14:0) (EC 2.3.1.86), encoded by fabB or fabF. MetaNetX MNXR94957.
- 3-Oxotetradecanoyl-[acyl-carrier protein] + H+ + Nicotinamide adenine dinucleotide phosphate - reduced <-> (R)-3-Hydroxytetradecanoyl-[acyl-carrier protein] + Nicotinamide adenine dinucleotide phosphate in the cytosol. 3-oxoacyl-[acyl-carrier-protein] reductase (n-C14:0) (EC 2.3.1.86, 2.3.1.-, 2.3.1.85, 1.1.1.100), encoded by fabG. KEGG R04566; MetaNetX MNXR94944.
- (R)-3-Hydroxytetradecanoyl-[acyl-carrier protein] -> H2O + Trans-Tetradec-2-enoyl-[acyl-carrier protein] in the cytosol. 3-hydroxyacyl-[acyl-carrier-protein] dehydratase (n-C14:0) (EC 2.3.1.85, 2.3.1.86, 4.2.1.61, 4.2.1.59, 2.3.1.-), encoded by fabZ or fabA. KEGG R04568; MetaNetX MNXR94879.
- H+ + Nicotinamide adenine dinucleotide - reduced + Trans-Tetradec-2-enoyl-[acyl-carrier protein] -> Myristoyl-ACP (n-C14:0ACP) + Nicotinamide adenine dinucleotide in the cytosol. Enoyl-[acyl-carrier-protein] reductase (NADH) (n-C14:0) (EC 2.3.1.-), encoded by fabI. MetaNetX MNXR97851.
- H+ + Malonyl-[acyl-carrier protein] + Myristoyl-ACP (n-C14:0ACP) -> 3-Oxohexadecanoyl-[acyl-carrier protein] + Acyl carrier protein + CO2 in the cytosol. 3-oxoacyl-[acyl-carrier-protein] synthase (n-C16:0) (EC 2.3.1.86), encoded by fabF or fabB. MetaNetX MNXR94959.
- 3-Oxohexadecanoyl-[acyl-carrier protein] + H+ + Nicotinamide adenine dinucleotide phosphate - reduced <-> R-3-hydroxypalmitoyl-[acyl-carrier protein] + Nicotinamide adenine dinucleotide phosphate in the cytosol. 3-oxoacyl-[acyl-carrier-protein] reductase (n-C16:0) (EC 2.3.1.86, 2.3.1.-, 2.3.1.85, 1.1.1.100), encoded by fabG. KEGG R04543; MetaNetX MNXR94946.
- R-3-hydroxypalmitoyl-[acyl-carrier protein] -> H2O + Trans-Hexadec-2-enoyl-[acyl-carrier protein] in the cytosol. 3-hydroxyacyl-[acyl-carrier-protein] dehydratase (n-C16:0) (EC 2.3.1.85, 2.3.1.86, 4.2.1.61, 4.2.1.59, 2.3.1.-), encoded by fabA or fabZ. KEGG R04544; MetaNetX MNXR94881.
- H+ + Nicotinamide adenine dinucleotide - reduced + Trans-Hexadec-2-enoyl-[acyl-carrier protein] -> Nicotinamide adenine dinucleotide + Palmitoyl-ACP (n-C16:0ACP) in the cytosol. Enoyl-[acyl-carrier-protein] reductase (NADH) (n-C16:0) (EC 1.3.1.9), encoded by fabI. MetaNetX MNXR97855.
- H+ + Malonyl-[acyl-carrier protein] + Palmitoyl-ACP (n-C16:0ACP) -> 3-Oxooctadecanoyl-[acyl-carrier protein] + Acyl carrier protein + CO2 in the cytosol. 3-oxoacyl-[acyl-carrier-protein] synthase (n-C18:0) (EC 2.3.1.41), encoded by fabB or fabF. MetaNetX MNXR94961.
- 3-Oxooctadecanoyl-[acyl-carrier protein] + H+ + Nicotinamide adenine dinucleotide phosphate - reduced <-> (R)-3-Hydroxyoctadecanoyl-[acyl-carrier protein] + Nicotinamide adenine dinucleotide phosphate in the cytosol. 3-oxoacyl-[acyl-carrier-protein] reductase (n-C18:0) (EC 1.1.1.100), encoded by fabG. MetaNetX MNXR94948.
- (R)-3-Hydroxyoctadecanoyl-[acyl-carrier protein] -> H2O + Trans-octadec-2-enoyl-[acyl-carrier protein] in the cytosol. 3-hydroxyacyl-[acyl-carrier-protein] dehydratase (n-C18:0) (EC 4.2.1.61, 4.2.1.-, 2.3.1.-), encoded by fabZ or fabA. KEGG R07764; MetaNetX MNXR94883.
- H+ + Nicotinamide adenine dinucleotide - reduced + Trans-octadec-2-enoyl-[acyl-carrier protein] -> Nicotinamide adenine dinucleotide + Octadecanoyl-ACP (n-C18:0ACP) in the cytosol. Enoyl-[acyl-carrier-protein] reductase (NADH) (n-C18:0) (EC 1.3.1.9), encoded by fabI. MetaNetX MNXR97859.
- H+ + Nicotinamide adenine dinucleotide phosphate - reduced + Trans-octadec-2-enoyl-[acyl-carrier protein] -> Nicotinamide adenine dinucleotide phosphate + Octadecanoyl-ACP (n-C18:0ACP) in the cytosol. Enoyl-[acyl-carrier-protein] reductase (NADPH) (n-C18:0) (EC 1.3.1.10), encoded by fabI. MetaNetX MNXR97860.
- Acyl carrier protein + ATP + Tetradecanoate (n-C14:0) -> AMP + Myristoyl-ACP (n-C14:0ACP) + Diphosphate in the cytosol. Acyl-[acyl-carrier-protein] synthetase (n-C14:0) (EC 6.2.1.20), encoded by acpP and aas. MetaNetX MNXR95138.
- H2O + Myristoyl-ACP (n-C14:0ACP) -> Acyl carrier protein + H+ + Tetradecanoate (n-C14:0) in the cytosol. Fatty-acyl-ACP hydrolase (EC 3.1.2.14), encoded by acpH. MetaNetX MNXR99089.
- Acyl carrier protein + ATP + Tetradecenoate (n-C14:1) -> AMP + Diphosphate + Cis-tetradec-7-enoyl-[acyl-carrier protein] (n-C14:1) in the cytosol. Acyl-[acyl-carrier-protein] synthetase  (n-C14:1) (EC 6.2.1.20), encoded by aas and acpP. MetaNetX MNXR95141.
- H+ + Malonyl-[acyl-carrier protein] + Cis-tetradec-7-enoyl-[acyl-carrier protein] (n-C14:1) -> 3-oxo-cis-palm-9-eoyl-[acyl-carrier protein] + Acyl carrier protein + CO2 in the cytosol. 3-oxoacyl-[acyl-carrier-protein] synthase (n-C16:1) (EC 2.3.1.41), encoded by fabB. MetaNetX MNXR94960.
- 3-oxo-cis-palm-9-eoyl-[acyl-carrier protein] + H+ + Nicotinamide adenine dinucleotide phosphate - reduced -> (R)-3-hydroxy-cis-palm-9-eoyl-[acyl-carrier protein] + Nicotinamide adenine dinucleotide phosphate in the cytosol. 3-oxoacyl-[acyl-carrier-protein] reductase (n-C16:1) (EC 1.1.1.100), encoded by fabG. MetaNetX MNXR94947.
- (R)-3-hydroxy-cis-palm-9-eoyl-[acyl-carrier protein] -> H2O + Trans-3-cis-9-palmitoleoyl-[acyl-carrier protein] in the cytosol. 3-hydroxyacyl-[acyl-carrier-protein] dehydratase (n-C16:1) (EC 4.2.1.61), encoded by fabZ or fabA. MetaNetX MNXR94882.
- H+ + Nicotinamide adenine dinucleotide - reduced + Trans-3-cis-9-palmitoleoyl-[acyl-carrier protein] -> Cis-hexadec-9-enoyl-[acyl-carrier protein] (n-C16:1) + Nicotinamide adenine dinucleotide in the cytosol. Enoyl-[acyl-carrier-protein] reductase (NADH) (n-C16:1) (EC 1.3.1.9), encoded by fabI. MetaNetX MNXR97857.
- H+ + Cis-hexadec-9-enoyl-[acyl-carrier protein] (n-C16:1) + Malonyl-[acyl-carrier protein] -> 3-oxo-cis-vacc-11-enoyl-[acyl-carrier protein] + Acyl carrier protein + CO2 in the cytosol. 3-oxoacyl-[acyl-carrier-protein] synthase (n-C18:1) (EC 2.3.1.179), encoded by fabF. MetaNetX MNXR94962.
- 3-oxo-cis-vacc-11-enoyl-[acyl-carrier protein] + H+ + Nicotinamide adenine dinucleotide phosphate - reduced -> (R)-3-hydroxy-cis-vacc-11-enoyl-[acyl-carrier protein] + Nicotinamide adenine dinucleotide phosphate in the cytosol. 3-oxoacyl-[acyl-carrier-protein] reductase (n-C18:1) (EC 1.1.1.100), encoded by fabG. MetaNetX MNXR94949.
- (R)-3-hydroxy-cis-vacc-11-enoyl-[acyl-carrier protein] -> H2O + Trans-3-cis-11-vacceoyl-[acyl-carrier protein] in the cytosol. 3-hydroxyacyl-[acyl-carrier-protein] dehydratase (n-C18:1) (EC 4.2.1.61), encoded by fabZ or fabA. MetaNetX MNXR94884.
- H+ + Nicotinamide adenine dinucleotide - reduced + Trans-3-cis-11-vacceoyl-[acyl-carrier protein] -> Nicotinamide adenine dinucleotide + Cis-octadec-11-enoyl-[acyl-carrier protein] (n-C18:1) in the cytosol. Enoyl-[acyl-carrier-protein] reductase (NADH) (n-C18:1) (EC 1.3.1.9), encoded by fabI. MetaNetX MNXR97861.
- H+ + Nicotinamide adenine dinucleotide phosphate - reduced + Trans-3-cis-11-vacceoyl-[acyl-carrier protein] -> Nicotinamide adenine dinucleotide phosphate + Cis-octadec-11-enoyl-[acyl-carrier protein] (n-C18:1) in the cytosol. Enoyl-[acyl-carrier-protein] reductase (NADPH) (n-C18:1) (EC 1.3.1.10), encoded by fabI. MetaNetX MNXR97862.
- Acyl carrier protein + ATP + Hexadecanoate (n-C16:0) -> AMP + Palmitoyl-ACP (n-C16:0ACP) + Diphosphate in the cytosol. Acyl-[acyl-carrier-protein] synthetase  (n-C16:0) (EC 6.2.1.20), encoded by aas and acpP. MetaNetX MNXR95142.
- H2O + Palmitoyl-ACP (n-C16:0ACP) -> Acyl carrier protein + H+ + Hexadecanoate (n-C16:0) in the cytosol. Fatty-acyl-ACP hydrolase (EC 3.1.2.14), encoded by acpH. MetaNetX MNXR99097.
- Acyl carrier protein + ATP + Hexadecenoate (n-C16:1) -> AMP + Cis-hexadec-9-enoyl-[acyl-carrier protein] (n-C16:1) + Diphosphate in the cytosol. Acyl-[acyl-carrier-protein] synthetase  (n-C16:1), encoded by aas and acpP. MetaNetX MNXR95143.
- H2O + Cis-hexadec-9-enoyl-[acyl-carrier protein] (n-C16:1) -> Acyl carrier protein + H+ + Hexadecenoate (n-C16:1) in the cytosol. Fatty-acyl-ACP hydrolase (EC 3.1.2.14), encoded by acpH. MetaNetX MNXR99103.
- Acyl carrier protein + ATP + Octadecenoate (n-C18:1) -> AMP + Cis-octadec-11-enoyl-[acyl-carrier protein] (n-C18:1) + Diphosphate in the cytosol. Acyl-[acyl-carrier-protein] synthetase  (n-C18:1), encoded by acpP and aas. MetaNetX MNXR95144.
- Acyl carrier protein + ATP + Octadecanoate (n-C18:0) -> AMP + Octadecanoyl-ACP (n-C18:0ACP) + Diphosphate in the cytosol. Acyl-[acyl-carrier-protein] synthetase  (n-C18:0) (EC 6.2.1.20), encoded by acpP and aas. MetaNetX MNXR95145.
- Acyl carrier protein + ATP + Dodecanoate (n-C12:0) -> AMP + Dodecanoyl-ACP (n-C12:0ACP) + Diphosphate in the cytosol. Acyl-[acyl-carrier-protein] synthetase  (n-C12:0) (EC 6.2.1.), encoded by aas and acpP. MetaNetX MNXR95146.
- Dodecanoyl-ACP (n-C12:0ACP) + H2O -> Acyl carrier protein + Dodecanoate (n-C12:0) + H+ in the cytosol. Fatty-acyl-ACP hydrolase (EC 3.1.2.21), encoded by acpH. MetaNetX MNXR99087.
- Acyl carrier protein + ATP + Decanoate (n-C10:0) -> AMP + Decanoyl-ACP (n-C10:0ACP) + Diphosphate in the cytosol. Acyl-[acyl-carrier-protein] synthetase  (n-C10:0) (EC 6.2.1.20), encoded by acpP and aas. MetaNetX MNXR95147.
- Decanoyl-ACP (n-C10:0ACP) + H2O -> Acyl carrier protein + Decanoate (n-C10:0) + H+ in the cytosol. Fatty-acyl-ACP hydrolase (EC 3.1.2.21), encoded by acpH. MetaNetX MNXR99086.
- Acyl carrier protein + ATP + Octanoate (n-C8:0) -> AMP + Octanoyl-ACP (n-C8:0ACP) + Diphosphate in the cytosol. Acyl-[acyl-carrier-protein] synthetase  (n-C8:0) (EC 6.2.1.), encoded by aas and acpP. MetaNetX MNXR95148.
- H2O + Octanoyl-ACP (n-C8:0ACP) -> Acyl carrier protein + H+ + Octanoate (n-C8:0) in the cytosol. Fatty-acyl-ACP hydrolase (EC 3.1.2.21), encoded by acpH. MetaNetX MNXR99125.
- H+ + Nicotinamide adenine dinucleotide phosphate - reduced + Trans-3-cis-9-palmitoleoyl-[acyl-carrier protein] -> Cis-hexadec-9-enoyl-[acyl-carrier protein] (n-C16:1) + Nicotinamide adenine dinucleotide phosphate in the cytosol. Enoyl-[acyl-carrier-protein] reductase (NADPH) (n-C16:1) (EC 1.3.1.10), encoded by fabI. MetaNetX MNXR97858.
- H2O + Cis-tetradec-7-enoyl-[acyl-carrier protein] (n-C14:1) -> Acyl carrier protein + H+ + Tetradecenoate (n-C14:1) in the cytosol. Fatty-acyl-ACP hydrolase (EC 3.1.2.14), encoded by acpH. MetaNetX MNXR99093.
- H+ + Nicotinamide adenine dinucleotide phosphate - reduced + Trans-Hexadec-2-enoyl-[acyl-carrier protein] -> Nicotinamide adenine dinucleotide phosphate + Palmitoyl-ACP (n-C16:0ACP) in the cytosol. Enoyl-[acyl-carrier-protein] reductase (NADPH) (n-C16:0) (EC 1.3.1.10), encoded by fabI. MetaNetX MNXR97856.
- H+ + Nicotinamide adenine dinucleotide phosphate - reduced + Trans-Tetradec-2-enoyl-[acyl-carrier protein] -> Myristoyl-ACP (n-C14:0ACP) + Nicotinamide adenine dinucleotide phosphate in the cytosol. Enoyl-[acyl-carrier-protein] reductase (NADPH) (n-C14:0) (EC 2.3.1.86), encoded by fabI. MetaNetX MNXR97852.
- H+ + Nicotinamide adenine dinucleotide phosphate - reduced + Trans-Dodec-2-enoyl-[acyl-carrier protein] -> Dodecanoyl-ACP (n-C12:0ACP) + Nicotinamide adenine dinucleotide phosphate in the cytosol. Enoyl-[acyl-carrier-protein] reductase (NADPH) (n-C12:0) (EC 2.3.1.86), encoded by fabI. MetaNetX MNXR97848.
- H+ + Nicotinamide adenine dinucleotide phosphate - reduced + Trans-Dec-2-enoyl-[acyl-carrier protein] -> Decanoyl-ACP (n-C10:0ACP) + Nicotinamide adenine dinucleotide phosphate in the cytosol. Enoyl-[acyl-carrier-protein] reductase (NADPH) (n-C10:0) (EC 2.3.1.86), encoded by fabI. MetaNetX MNXR97846.
- Trans-Dec-2-enoyl-[acyl-carrier protein] <-> Cis-dec-3-enoyl-[acyl-carrier protein] (n-C10:1) in the cytosol. Trans-2-decenoyl-ACP isomerase, encoded by fabA. MetaNetX MNXR104659.
- Cis-dec-3-enoyl-[acyl-carrier protein] (n-C10:1) + H+ + Malonyl-[acyl-carrier protein] -> 3-oxo-cis-dodec-5-enoyl-[acyl-carrier protein] + Acyl carrier protein + CO2 in the cytosol. 3-oxoacyl-[acyl-carrier-protein] synthase (n-C12:1) (EC 2.3.1.41), encoded by fabB. MetaNetX MNXR94956.
- 3-oxo-cis-dodec-5-enoyl-[acyl-carrier protein] + H+ + Nicotinamide adenine dinucleotide phosphate - reduced -> (R)-3-hydroxy-cis-dodec-5-enoyl-[acyl-carrier protein] + Nicotinamide adenine dinucleotide phosphate in the cytosol. 3-oxoacyl-[acyl-carrier-protein] reductase (n-C12:1) (EC 1.1.1.100), encoded by fabG. MetaNetX MNXR94943.
- (R)-3-hydroxy-cis-dodec-5-enoyl-[acyl-carrier protein] -> H2O + Trans-3-cis-5-dodecenoyl-[acyl-carrier protein] in the cytosol. 3-hydroxyacyl-[acyl-carrier-protein] dehydratase (n-C12:1) (EC 4.2.1.61), encoded by fabA or fabZ. MetaNetX MNXR94878.
- H+ + Nicotinamide adenine dinucleotide - reduced + Trans-3-cis-5-dodecenoyl-[acyl-carrier protein] -> Cis-dodec-5-enoyl-[acyl-carrier protein] (n-C12:1) + Nicotinamide adenine dinucleotide in the cytosol. Enoyl-[acyl-carrier-protein] reductase (NADH) (n-C12:1) (EC 1.3.1.9), encoded by fabI. MetaNetX MNXR97849.
- Cis-dodec-5-enoyl-[acyl-carrier protein] (n-C12:1) + H+ + Malonyl-[acyl-carrier protein] -> 3-oxo-cis-myristol-7-eoyl-[acyl-carrier protein] + Acyl carrier protein + CO2 in the cytosol. 3-oxoacyl-[acyl-carrier-protein] synthase (n-C14:1) (EC 2.3.1.41), encoded by fabB. MetaNetX MNXR94958.
- 3-oxo-cis-myristol-7-eoyl-[acyl-carrier protein] + H+ + Nicotinamide adenine dinucleotide phosphate - reduced -> (R)-3-hydroxy-cis-myristol-7-eoyl-[acyl-carrier protein] + Nicotinamide adenine dinucleotide phosphate in the cytosol. 3-oxoacyl-[acyl-carrier-protein] reductase (n-C14:1) (EC 1.1.1.100), encoded by fabG. MetaNetX MNXR94945.
- (R)-3-hydroxy-cis-myristol-7-eoyl-[acyl-carrier protein] -> H2O + Trans-3-cis-7-myristoleoyl-[acyl-carrier protein] in the cytosol. 3-hydroxyacyl-[acyl-carrier-protein] dehydratase (n-C14:1) (EC 4.2.1.61), encoded by fabA or fabZ. MetaNetX MNXR94880.
- H+ + Nicotinamide adenine dinucleotide - reduced + Trans-3-cis-7-myristoleoyl-[acyl-carrier protein] -> Nicotinamide adenine dinucleotide + Cis-tetradec-7-enoyl-[acyl-carrier protein] (n-C14:1) in the cytosol. Enoyl-[acyl-carrier-protein] reductase (NADH) (n-C14:1) (EC 1.3.1.9), encoded by fabI. MetaNetX MNXR97853.
- H+ + Nicotinamide adenine dinucleotide phosphate - reduced + Trans-3-cis-7-myristoleoyl-[acyl-carrier protein] -> Nicotinamide adenine dinucleotide phosphate + Cis-tetradec-7-enoyl-[acyl-carrier protein] (n-C14:1) in the cytosol. Enoyl-[acyl-carrier-protein] reductase (NADPH) (n-C14:1) (EC 1.3.1.10), encoded by fabI. MetaNetX MNXR97854.
- H+ + Nicotinamide adenine dinucleotide phosphate - reduced + Trans-3-cis-5-dodecenoyl-[acyl-carrier protein] -> Cis-dodec-5-enoyl-[acyl-carrier protein] (n-C12:1) + Nicotinamide adenine dinucleotide phosphate in the cytosol. Enoyl-[acyl-carrier-protein] reductase (NADPH) (n-C12:1) (EC 1.3.1.10), encoded by fabI. MetaNetX MNXR97850.
- H+ + Nicotinamide adenine dinucleotide phosphate - reduced + Trans-Oct-2-enoyl-[acyl-carrier protein] -> Nicotinamide adenine dinucleotide phosphate + Octanoyl-ACP (n-C8:0ACP) in the cytosol. Enoyl-[acyl-carrier-protein] reductase (NADPH) (n-C8:0) (EC 2.3.1.86), encoded by fabI. MetaNetX MNXR97868.
- H+ + Nicotinamide adenine dinucleotide phosphate - reduced + Trans-Hex-2-enoyl-[acyl-carrier protein] -> Hexanoyl-ACP (n-C6:0ACP) + Nicotinamide adenine dinucleotide phosphate in the cytosol. Enoyl-[acyl-carrier-protein] reductase (NADPH) (n-C6:0) (EC 2.3.1.86), encoded by fabI. MetaNetX MNXR97866.
- But-2-enoyl-[acyl-carrier protein] + H+ + Nicotinamide adenine dinucleotide phosphate - reduced -> Butyryl-ACP (n-C4:0ACP) + Nicotinamide adenine dinucleotide phosphate in the cytosol. Enoyl-[acyl-carrier-protein] reductase (NADPH) (n-C4:0) (EC 2.3.1.86), encoded by fabI. MetaNetX MNXR97864.
- 2 D-Alanine + ATP <-> ADP + D-Alanyl-D-alanine + H+ + Phosphate in the cytosol. D-alanine-D-alanine ligase (reversible) (EC 6.3.2.4), encoded by ddlB or ddlA. Rhea 11226, 11224; KEGG R01150; MetaNetX MNXR95678.
- D-Alanyl-D-alanine + ATP + UDP-N-acetylmuramoyl-L-alanyl-D-gamma-glutamyl-meso-2,6-diaminopimelate -> ADP + H+ + Phosphate + UDP-N-acetylmuramoyl-L-alanyl-D-glutamyl-meso-2,6-diaminopimeloyl-D-alanyl-D-alanine in the cytosol. UDP-N-acetylmuramoyl-L-alanyl-D-glutamyl-meso-2,6-diaminopimeloyl-D-alanyl-D-alanine synthetase (EC 6.3.2.10), encoded by murF. MetaNetX MNXR105094.
- Undecaprenyl phosphate + UDP-N-acetylmuramoyl-L-alanyl-D-glutamyl-meso-2,6-diaminopimeloyl-D-alanyl-D-alanine -> Undecaprenyl-diphospho-N-acetylmuramoyl-L-alanyl-D-glutamyl-meso-2,6-diaminopimeloyl-D-alanyl-D-alanine + UMP in the cytosol. Phospho-N-acetylmuramoyl-pentapeptide-transferase (meso-2,6-diaminopimelate) (EC 2.7.8.13), encoded by mraY. MetaNetX MNXR102373.
- UDP-N-acetyl-D-glucosamine + Undecaprenyl-diphospho-N-acetylmuramoyl-L-alanyl-D-glutamyl-meso-2,6-diaminopimeloyl-D-alanyl-D-alanine -> H+ + Undecaprenyl-diphospho-N-acetylmuramoyl-(N-acetylglucosamine)-L-ala-D-glu-meso-2,6-diaminopimeloyl-D-ala-D-ala + UDP in the cytosol. UDP-N-acetylglucosamine-N-acetylmuramyl-(pentapeptide)pyrophosphoryl-undecaprenol N-acetylglucosamine transferase (EC 2.4.1.227), encoded by murG. Rhea 31228, 31227; KEGG R05032, R06174; MetaNetX MNXR139325.
- Ethanolamine -> Acetaldehyde + Ammonium in the cytosol. Ethanolamine ammonia-lyase (EC 4.3.1.7), encoded by eutC and eutB. Rhea 15313, 15314; KEGG R00749; MetaNetX MNXR97968.
- ATP [cytosol] + Coenzyme A [cytosol] + Decanoate (n-C10:0) [periplasm] + H+ [periplasm] -> AMP [cytosol] + Decanoyl-CoA (n-C10:0CoA) [cytosol] + H+ [cytosol] + Diphosphate [cytosol]. Fatty-acid-CoA ligase (decanoate transport via vectoral Co-A coupling), encoded by fadK or fadD. MetaNetX MNXR99142.
- Decanoyl-CoA (n-C10:0CoA) + H2O -> Coenzyme A + Decanoate (n-C10:0) + H+ in the cytosol. Fatty-acid-CoA thioesterase (decanoate) (EC 3.1.2.2), encoded by tesB. MetaNetX MNXR99127.
- ATP [cytosol] + Coenzyme A [cytosol] + Dodecanoate (n-C12:0) [periplasm] + H+ [periplasm] -> AMP [cytosol] + Dodecanoyl-CoA (n-C12:0CoA) [cytosol] + H+ [cytosol] + Diphosphate [cytosol]. Fatty-acid-CoA ligase (dodecanoate transport via vectoral Co-A coupling), encoded by fadD or fadK. MetaNetX MNXR99144.
- Dodecanoyl-CoA (n-C12:0CoA) + H2O -> Coenzyme A + Dodecanoate (n-C12:0) + H+ in the cytosol. Fatty-acid-CoA thioesterase (dodecanoate) (EC 3.1.2.2), encoded by tesB. MetaNetX MNXR99128.
- ATP [cytosol] + Coenzyme A [cytosol] + H+ [periplasm] + Tetradecanoate (n-C14:0) [periplasm] -> AMP [cytosol] + H+ [cytosol] + Diphosphate [cytosol] + Tetradecanoyl-CoA (n-C14:0CoA) [cytosol]. Fatty-acid-CoA ligase (tetradecanoate transport via vectoral Co-A coupling), encoded by fadD or fadK. MetaNetX MNXR99147.
- H2O + Tetradecanoyl-CoA (n-C14:0CoA) -> Coenzyme A + H+ + Tetradecanoate (n-C14:0) in the cytosol. Fatty-acid-CoA thioesterase (tetradecanoate) (EC 3.1.2.2), encoded by tesB. MetaNetX MNXR99129.
- ATP [cytosol] + Coenzyme A [cytosol] + H+ [periplasm] + Tetradecenoate (n-C14:1) [periplasm] -> AMP [cytosol] + H+ [cytosol] + Diphosphate [cytosol] + Tetradecenoyl-CoA (n-C14:1CoA) [cytosol]. Fatty-acid-CoA ligase (tetradecenoate transport via vectoral Co-A coupling), encoded by fadK or fadD. MetaNetX MNXR99149.
- H2O + Tetradecenoyl-CoA (n-C14:1CoA) -> Coenzyme A + H+ + Tetradecenoate (n-C14:1) in the cytosol. Fatty-acid-CoA thioesterase (tetradecenoate), encoded by tesB. MetaNetX MNXR99130.
- ATP [cytosol] + Coenzyme A [cytosol] + H+ [periplasm] + Hexadecanoate (n-C16:0) [periplasm] -> AMP [cytosol] + H+ [cytosol] + Palmitoyl-CoA (n-C16:0CoA) [cytosol] + Diphosphate [cytosol]. Fatty-acid-CoA ligase (hexadecanoate transport via vectoral Co-A coupling), encoded by fadK or fadD. Rhea 51716, 51719; MetaNetX MNXR99155.
- H2O + Palmitoyl-CoA (n-C16:0CoA) -> Coenzyme A + H+ + Hexadecanoate (n-C16:0) in the cytosol. Fatty-acid-CoA thioesterase (hexadecanoate) (EC 3.1.2.22, 3.1.2.2), encoded by tesB. Rhea 16648, 16645; KEGG R01274; MetaNetX MNXR99131.
- ATP [cytosol] + Coenzyme A [cytosol] + H+ [periplasm] + Hexadecenoate (n-C16:1) [periplasm] -> AMP [cytosol] + H+ [cytosol] + Hexadecenoyl-CoA (n-C16:1CoA) [cytosol] + Diphosphate [cytosol]. Fatty-acid-CoA ligase (hexadecenoate transport via vectoral Co-A coupling), encoded by fadK or fadD. MetaNetX MNXR99158.
- H2O + Hexadecenoyl-CoA (n-C16:1CoA) -> Coenzyme A + H+ + Hexadecenoate (n-C16:1) in the cytosol. Fatty-acid-CoA thioesterase (hexadecenoate), encoded by tesB. MetaNetX MNXR99132.
- ATP [cytosol] + Coenzyme A [cytosol] + H+ [periplasm] + Octadecanoate (n-C18:0) [periplasm] -> AMP [cytosol] + H+ [cytosol] + Diphosphate [cytosol] + Stearoyl-CoA (n-C18:0CoA) [cytosol]. Fatty-acid-CoA ligase (octadecanoate transport via vectoral Co-A coupling), encoded by fadD or fadK. Rhea 51723, 51720; MetaNetX MNXR99167.
- H2O + Stearoyl-CoA (n-C18:0CoA) -> Coenzyme A + H+ + Octadecanoate (n-C18:0) in the cytosol. Fatty-acid-CoA thioesterase (octadecanoate) (EC 3.1.2.2), encoded by tesB. Rhea 30142, 30140; KEGG R08174; MetaNetX MNXR99133.
- ATP [cytosol] + Coenzyme A [cytosol] + H+ [periplasm] + Octadecenoate (n-C18:1) [periplasm] -> AMP [cytosol] + H+ [cytosol] + Octadecenoyl-CoA (n-C18:1CoA) [cytosol] + Diphosphate [cytosol]. Fatty-acid-CoA ligase (octadecenoate transport via vectoral Co-A coupling), encoded by fadD or fadK. MetaNetX MNXR99173.
- H2O + Octadecenoyl-CoA (n-C18:1CoA) -> Coenzyme A + H+ + Octadecenoate (n-C18:1) in the cytosol. Fatty-acid-CoA thioesterase (octadecenoate), encoded by tesB. MetaNetX MNXR99134.
- ATP [cytosol] + Coenzyme A [cytosol] + H+ [periplasm] + Hexanoate (n-C6:0) [periplasm] -> AMP [cytosol] + H+ [cytosol] + Hexanoyl-CoA (n-C6:0CoA) [cytosol] + Diphosphate [cytosol]. Fatty-acid-CoA ligase (hexanoate transport via vectoral Co-A coupling), encoded by fadK or fadD. MetaNetX MNXR99204.
- H2O + Hexanoyl-CoA (n-C6:0CoA) -> Coenzyme A + H+ + Hexanoate (n-C6:0) in the cytosol. Fatty-acid-CoA thioesterase (hexanoate), encoded by tesB. MetaNetX MNXR99139.
- ATP [cytosol] + Coenzyme A [cytosol] + H+ [periplasm] + Octanoate (n-C8:0) [periplasm] -> AMP [cytosol] + H+ [cytosol] + Octanoyl-CoA (n-C8:0CoA) [cytosol] + Diphosphate [cytosol]. Fatty-acid-CoA ligase (octanoate transport via vectoral Co-A coupling), encoded by fadK or fadD. Rhea 51824, 51825; MetaNetX MNXR99206.
- H2O + Octanoyl-CoA (n-C8:0CoA) -> Coenzyme A + H+ + Octanoate (n-C8:0) in the cytosol. Fatty-acid-CoA thioesterase (octanoate), encoded by tesB. Rhea 30143, 30144; MetaNetX MNXR99140.
- Acetyl-CoA + D-Glucosamine 1-phosphate -> N-Acetyl-D-glucosamine 1-phosphate + Coenzyme A + H+ in the cytosol. Glucosamine-1-phosphate N-acetyltransferase (EC 2.3.1.4, 2.3.1.157), encoded by glmU. MetaNetX MNXR99841.
- N-Acetyl-D-glucosamine 1-phosphate + H+ + UTP -> Diphosphate + UDP-N-acetyl-D-glucosamine in the cytosol. UDP-N-acetylglucosamine diphosphorylase (EC 2.7.7.23), encoded by glmU. MetaNetX MNXR105033.
- UDP-N-acetyl-D-glucosamine + Undecaprenyl phosphate -> UMP + Undecaprenyl diphospho N-acetyl-glucosamine in the cytosol. UDP-N-acetylglucosamine:undecaprenylphosphate N-acetylglucosamine -1-phosphate transferase, encoded by wecA. MetaNetX MNXR95251.
- UDP-N-acetyl-D-mannosaminouronate + Undecaprenyl diphospho N-acetyl-glucosamine -> H+ + UDP + Undecaprenyl-diphospho-N-acetylglucosamine-N-acetylmannosaminuronate in the cytosol. UDP-N-acetyl-D-mannosaminuronic acid transferase (EC 2.4.1.180), encoded by rffM. Rhea 28367, 28369; KEGG R04477; MetaNetX MNXR95274.
- DTDP-4-acetamido-4,6-dideoxy-D-galactose + Undecaprenyl-diphospho-N-acetylglucosamine-N-acetylmannosaminuronate -> DTDP + H+ + Undecaprenyl-diphospho N-acetylglucosamine-N-acetylmannosaminuronate-N-acetamido-4,6-dideoxy-D-galactose in the cytosol. DTDP-N-4-acetamido-4,6-dideoxy-D-galactose transferase (EC 2.4.1.325), encoded by wecF. MetaNetX MNXR95151.
- UDP-N-acetyl-D-glucosamine <-> UDP-N-acetyl-D-mannosamine in the cytosol. UDP-N-acetylglucosamine 2-epimerase (EC 5.1.3.14), encoded by wecB. Rhea 17214, 17215; KEGG R00420; MetaNetX MNXR141025.
- H2O + 2 Nicotinamide adenine dinucleotide + UDP-N-acetyl-D-mannosamine -> 3 H+ + 2 Nicotinamide adenine dinucleotide - reduced + UDP-N-acetyl-D-mannosaminouronate in the cytosol. UDP-N-acetyl-D-mannosamine oxidoreductase (EC 1.1.1.336), encoded by wecC. Rhea 25782, 25780; KEGG R03317; MetaNetX MNXR141283.
- Phosphoenolpyruvate + UDP-N-acetyl-D-glucosamine -> Phosphate + UDP-N-acetyl-3-O-(1-carboxyvinyl)-D-glucosamine in the cytosol. UDP-N-acetylglucosamine 1-carboxyvinyltransferase (EC 2.5.1.7), encoded by murA. Rhea 18681, 18682; KEGG R00660; MetaNetX MNXR105032.
- H+ + Nicotinamide adenine dinucleotide phosphate - reduced + UDP-N-acetyl-3-O-(1-carboxyvinyl)-D-glucosamine -> Nicotinamide adenine dinucleotide phosphate + UDP-N-acetylmuramate in the cytosol. UDP-N-acetylenolpyruvoylglucosamine reductase (EC 1.3.1.98), encoded by murB. Rhea 12251, 12250; KEGG R03192; MetaNetX MNXR141027.
- L-Alanine + ATP + UDP-N-acetylmuramate -> ADP + H+ + Phosphate + UDP-N-acetylmuramoyl-L-alanine in the cytosol. UDP-N-acetylmuramoyl-L-alanine synthetase (EC 6.3.2.8), encoded by murC. Rhea 23372, 23374; KEGG R03193; MetaNetX MNXR141024.
- ATP + D-Glutamate + UDP-N-acetylmuramoyl-L-alanine -> ADP + H+ + Phosphate + UDP-N-acetylmuramoyl-L-alanyl-D-glutamate in the cytosol. UDP-N-acetylmuramoyl-L-alanyl-D-glutamate synthetase (EC 6.3.2.9), encoded by murD. Rhea 16430, 16429; KEGG R02783; MetaNetX MNXR105038.
- Meso-2,6-Diaminoheptanedioate + ATP + UDP-N-acetylmuramoyl-L-alanyl-D-glutamate -> ADP + H+ + Phosphate + UDP-N-acetylmuramoyl-L-alanyl-D-gamma-glutamyl-meso-2,6-diaminopimelate in the cytosol. UDP-N-acetylmuramoyl-L-alanyl-D-glutamyl-meso-2,6-diaminopimelate synthetase (EC 6.3.2.13), encoded by murE. MetaNetX MNXR105013.
- DTTP + D-Glucose 1-phosphate + H+ -> DTDPglucose + Diphosphate in the cytosol. Glucose-1-phosphate thymidylyltransferase (EC 2.7.7.24), encoded by rffH or rfbA. Rhea 15226, 15227; KEGG R02328; MetaNetX MNXR99846.
- DTDPglucose -> DTDP-4-dehydro-6-deoxy-D-glucose + H2O in the cytosol. DTDPglucose 4,6-dehydratase (EC 4.2.1.46), encoded by rfbB or rffG. Rhea 17221, 17222; KEGG R06513; MetaNetX MNXR104761.
- DTDP-4-dehydro-6-deoxy-D-glucose + L-Glutamate -> 2-Oxoglutarate + DTDP-4-amino-4,6-dideoxy-D-galactose in the cytosol. DTDP-4-amino-4,6-dideoxy-D-glucose transaminase (EC 2.6.1.59), encoded by wecE. Rhea 28633, 28632; KEGG R04438; MetaNetX MNXR104758.
- Acetyl-CoA + DTDP-4-amino-4,6-dideoxy-D-galactose -> Coenzyme A + DTDP-4-acetamido-4,6-dideoxy-D-galactose + H+ in the cytosol. DTDP-4-amino-4,6-dideoxy-D-glucose acetyltransferase (EC 2.3.1.210), encoded by rffC. Rhea 34445, 34443; KEGG R10142; MetaNetX MNXR104757.
- DTDP-4-dehydro-6-deoxy-D-glucose -> DTDP-4-dehydro-6-deoxy-L-mannose in the cytosol. DTDP-4-dehydrorhamnose 3,5-epimerase (EC 5.1.3.13), encoded by rfbC. Rhea 16970, 16969; KEGG R06514; MetaNetX MNXR104759.
- DTDP-4-dehydro-6-deoxy-L-mannose + H+ + Nicotinamide adenine dinucleotide phosphate - reduced -> DTDP-L-rhamnose + Nicotinamide adenine dinucleotide phosphate in the cytosol. DTDP-4-dehydrorhamnose reductase (EC 1.1.1.133), encoded by rfbD. Rhea 21796, 21797; KEGG R02777; MetaNetX MNXR104760.
- D-Glucose 1-phosphate + H+ + UTP -> Diphosphate + UDPglucose in the cytosol. UTP-glucose-1-phosphate uridylyltransferase (irreversible) (EC 2.7.7.9, 2.7.7.64), encoded by galU. Rhea 19889, 19892; KEGG R00289; MetaNetX MNXR143121.
- H2O + 2 Nicotinamide adenine dinucleotide + UDPglucose -> 3 H+ + 2 Nicotinamide adenine dinucleotide - reduced + UDP-D-glucuronate in the cytosol. UDPglucose 6-dehydrogenase (EC 1.1.1.22), encoded by ugd. Rhea 23598, 23599; KEGG R00286; MetaNetX MNXR141783.
- D-Fructose 6-phosphate + L-Glutamine -> D-Glucosamine 6-phosphate + L-Glutamate in the cytosol. Glutamine-fructose-6-phosphate transaminase (EC 2.6.1.16), encoded by glmS. MetaNetX MNXR100107.
- D-Glucosamine 1-phosphate <-> D-Glucosamine 6-phosphate in the cytosol. Phosphoglucosamine mutase (EC 5.4.2.10), encoded by glmM. Rhea 23427, 23425; KEGG R02060; MetaNetX MNXR102526.
- D-Glutamate <-> L-Glutamate in the cytosol. Glutamate racemase (EC 5.1.1.3), encoded by murI. Rhea 12813, 12814; KEGG R00260; MetaNetX MNXR100288.
- H2O + 1D-myo-Inositol 1-phosphate -> Myo-Inositol + Phosphate in the cytosol. Myo-inositol 1-phosphatase (EC 3.1.3.25), encoded by suhB. Rhea 27670, 27671; KEGG R01185; MetaNetX MNXR101570.
- H2O + Undecaprenyl diphosphate -> H+ + Phosphate + Undecaprenyl phosphate in the cytosol. Undecaprenyl-diphosphatase, encoded by bacA or ybjG or pgpB. Rhea 17069, 17070; MetaNetX MNXR105042.
- H2O + Undecaprenyl diphosphate -> H+ + Phosphate + Undecaprenyl phosphate in the periplasm. Undecaprenyl-diphosphatase (periplasm), encoded by pgpB or bacA or ybjG. Rhea 17069, 17070; MetaNetX MNXR105042.
- UDPgalactose -> UDP-D-galacto-1,4-furanose in the cytosol. UDPgalactopyranose mutase (EC 5.4.99.9), encoded by glf. Rhea 24135, 24134; KEGG R00505; MetaNetX MNXR105058.
- GDP-4-dehydro-6-deoxy-D-mannose -> GDP-4-oxo-L-fucose in the cytosol. GDP-4-dehydro-6-deoxy-D-mannose epimerase (EC 5), encoded by fcl. MetaNetX MNXR100087.
- GDP-4-oxo-L-fucose + H+ + Nicotinamide adenine dinucleotide phosphate - reduced -> GDP-L-fucose + Nicotinamide adenine dinucleotide phosphate in the cytosol. GDP-4-oxo-L-fucose reductase (EC 1.1.1.271), encoded by fcl. MetaNetX MNXR100393.
- GDP-D-mannose + H2O -> GDP + H+ + D-Mannose in the cytosol. GDP-mannose mannosyl hydrolase, encoded by gmm. Rhea 28102, 28104; MetaNetX MNXR100091.
- GDP-D-mannose + H2O -> GMP + 2 H+ + D-Mannose 1-phosphate in the cytosol. GDP-mannose phyrophosphatase (EC 3.6.1.-, 3.6.1.21), encoded by nudK. Rhea 27981, 27980; KEGG R00881; MetaNetX MNXR100092.
- GDP + H+ + D-Mannose 1-phosphate -> GDP-D-mannose + Phosphate in the cytosol. Mannose-1-phosphate guanylyltransferase (GDP) (EC 2.7.7.22), encoded by cpsB. Rhea 12906, 12908; KEGG R00883; MetaNetX MNXR101376.
- GDP-D-mannose -> GDP-4-dehydro-6-deoxy-D-mannose + H2O in the cytosol. GDP-D-mannose dehydratase (EC 4.2.1.47), encoded by gmd. Rhea 23823, 23822; KEGG R00888; MetaNetX MNXR100377.

Subsystem: Cell Envelope Biosynthesis